Primary, Secondary and Antioxidant defence signalling during drought response in tea
Transcriptional profiling of contrasting genotypes revealed key candidates and nucleotide variations for drought dissection in Camellia sinensis (L.) O. Kuntze. Rajni Parmar, et al. Sci Rep. 2019;9:7487. PMC6522520, Figure 4

Schematic representation of Primary, Secondary and Antioxidant defence signalling during drought response in tea. (a) Primary metabolic pathways (Photosynthesis, Glycolysis and TCA cycle); (b) Secondary metabolic pathways (Flavonoid, Theanine and Caffeine biosynthetic pathway); (c) ROS detoxification. Boxes in green represent transcripts up-regulated in tolerant while red represents transcripts up-regulated in sensitive genotypes. (PAL: Phenylalanine ammonia lyase, C4H: Cinnamate 4-hydroxylase, 4CL: 4-coumarate CoA ligase, CHS: Chalcone synthase, CHI: Chalcone isomerase, F3′H: Flavonoid 3′-hydroxylase, FNS: Flavone synthase II, F3′5′H: Flavonoid 3′,5′-hydroxylase, F3H: Flavanone 3-hydroxylase, FLS: Flavonol synthase, DFR: Dihydroxyflavonol 4-reductase, LCR: Leucoanthocyanidin reductase, ANS: Anthocyanidin synthase, ANR: Anthocyanidin reductase, GS: Glutamine synthetase, GOGAT: Glutamate synthase, GDH: Glutamate dehydrogenase, ADC: Arginine decarboxylase, GMPS: GMP Synthase, RBK: Ribokinase, ASL: Adenylosuccinatelyase, AMPDA: AMP deaminase, SAMS: S adenosylmethionine synthase).
